Transcription factor: HOXA4 (homeobox A4)
Organism: Homo sapiens
Source: CollecTRI
Content: signed transcription factor to target gene interactions collected from curated and text-mined resources

Activated targets (2):
- ITGB1 (integrin subunit beta 1): GEREDB; PMID 19723874
- HOXA5 (homeobox A5): GEREDB; PMID 9603431

Targets with no sign in the literature, counted as activated by default (3):
- HOXA4 (homeobox A4): ExTRI; PMID 7901228
- TTF1 (transcription termination factor 1): ExTRI; PMID 7913891
- TH (tyrosine hydroxylase): TRRUST; PMID 12670698
